Canonical Wnt signaling pathway
Source: NCI Pathway Interaction Database, through Pathway Commons. Organism: Homo sapiens.
These relations were computed from reaction records, so a cited paper may support only one of the underlying steps.

Binary relations derived from the pathway's reactions:
- CAV1 changes the state of FZD5, LRP6, WNT3A [PMID 16890161].
- CSNK1G1 changes the state of AXIN1, DVL1, DVL2, DVL3, FZD5, GSK3A, GSK3B, WNT3A [PMID 16341016, 16341017, 18077588, 19107203, 19309792].
- Each of DVL1, DVL2, DVL3 changes the state of PI4K2A [PMID 18772438, 19561074].
- FZD5 changes the state of PI4K2A [PMID 18772438, 19561074]; PPP2R5A [PMID 19556239].
- GRK5 changes the state of FZD5, WNT3A [PMID 19801552].
- Each of LRP6, WNT3A changes the state of PI4K2A [PMID 18772438, 19561074]; PPP2R5A [PMID 10421629, 17318175, 17529994, 17569865, 18339531, 19107203 and 5 more].
- PPP2R5A changes the state of APC [PMID 9482734, 10421629, 10581160, 10698523, 11707392, 11751573 and 8 more]; AXIN1 [PMID 9482734, 10196136, 10421629, 10581160, 10698523, 11751573 and 8 more]; CTNNB1 [PMID 9482734, 10421629, 10581160, 10698523, 11751573, 11955436 and 6 more]; GSK3A, GSK3B [PMID 11751573, 19556239].
- CSNK1G1 controls phosphorylation of LRP6 [PMID 16341016, 16341017, 17569865, 18077588, 18772438, 19107203 and 6 more].
- GRK5 controls phosphorylation of LRP6 [PMID 19801552].
- PPP2R5A controls phosphorylation of CTNNB1 [PMID 11751573, 19556239].
- CAV1 controls transport of FZD5, LRP6, WNT3A [PMID 16890161].
- PI is consumed under control of PI4K2A [PMID 19561074].
- Found in complexes with one another: AXIN1, DVL1, FZD5, GSK3A, LRP6, WNT3A [PMID 14681455, 14734786, 15972957, 22473993, 23169527, 25200911].
- Found in complexes with one another: AXIN1, DVL2, FZD5, GSK3B, LRP6, WNT3A [PMID 10906131, 11157977, 11818547, 14681455, 15972957, 23169527 and 3 more].
- Found in complexes with one another: AXIN1, DVL3, FZD5, GSK3A, LRP6, WNT3A.
- Found in complexes with one another: APC, AXIN1, CTNNB1, GSK3A [PMID 10906131, 11157977, 11818547, 14681455, 16188939, 23169527 and 2 more].
- Found in complexes with one another: DVL1, GSK3B [PMID 15972957].
- Found in complexes with one another: CUL3, DVL1, KLHL12 [PMID 14681455, 18303015, 24959344, 27716508, 29249570, 35580799 and 1 more].
- Found in complexes with one another: DVL1, NKD2.
- Found in complexes with one another: DVL2, GSK3A.
- Found in complexes with one another: CUL3, DVL2, KLHL12.
- Found in complexes with one another: DVL2, NKD2.
- Found in complexes with one another: DVL3, GSK3B.
- Found in complexes with one another: CUL3, DVL3, KLHL12.
- Found in complexes with one another: DVL3, NKD2.
- Found in complexes with one another: APC, CTNNB1, GSK3B [PMID 10906131, 11157977, 11818547, 14681455, 23169527, 25200911].

Genes (19): APC, AXIN1, CAV1, CSNK1G1, CTNNB1, CUL3, DVL1, DVL2, DVL3, FZD5, GRK5, GSK3A, GSK3B, KLHL12, LRP6, NKD2, PI4K2A, PPP2R5A, WNT3A
Small molecules (1): PI